One subsystem of Smallbone2013 - Yeast metabolic model with linlog rate law (BioModels BIOMD0000000471), a genome-scale metabolic model of Saccharomyces cerevisiae S288C: 3 reactions.
The model assigns no subsystems; reactions are grouped by the KEGG pathway of their KEGG reaction, so a group may be only a fragment of its pathway.

1. isoleucine transaminase
   (S)-3-methyl-2-oxopentanoate + L-glutamate ⇌ 2-oxoglutarate + L-isoleucine  (cell)

2. leucine transaminase
   4-methyl-2-oxopentanoate + L-glutamate ⇌ 2-oxoglutarate + L-leucine  (cell)

3. valine transaminase
   3-methyl-2-oxobutanoate + L-glutamate ⇌ 2-oxoglutarate + L-valine  (cell)

Subsystem: Glucosinolate biosynthesis